Candidate Homo sapiens genes, from OCR of the figure and alias matching: EREG, AREG, EGFR

Caption: Model for the oncogenic activation of the EGFR signaling pathway and response to therapeutic EGFR-blockade in basal HNSCC. Our results suggest that basal HNSCC cell proliferation and survival are activated by an oncogenic positive feedback loop that is fueled by the expression of EGFR ligands, including epiregulin, and the activation of the EGFR signaling pathway. Pharmacologic blockade of EGFR with monoclonal antibodies or TKIs results in down-regulation of ligand gene expression and diminution of the activity of the EGFR signaling pathway, leading to a decrease in cell viability.
Paper: Preferential Response of Basal-Like Head and Neck Squamous Cell Carcinoma Cell Lines to EGFR-Targeted Therapy Depending on EREG-Driven Oncogenic Addiction. Sylvie Job, et al. Cancers (Basel). 2019 Jun;11(6):795. PMC6627901, F5
Pathway figure: Model for the oncogenic activation of the EGFR signaling pathway and response to therapeutic EGFR-blockade in basal HNSCC
